Enzyme: premnaspirodiene oxygenase
EC 1.14.14.151
Class: Oxidoreductases > Acting on paired donors, with incorporation or reduction of molecular oxygen > With reduced flavin or flavoprotein as one donor, and incorporation of one atom of oxygen into the other donor
Systematic name: (-)-vetispiradiene,[reduced NADPH---hemoprotein reductase]:oxygen 2alpha-oxidoreductase
Also called: HPO; Hyoscymus muticus premnaspirodiene oxygenase; CYP71D55

[Reaction]
- (-)-vetispiradiene + 2 [reduced NADPH---hemoprotein reductase] + 2 O2 = solavetivone + 2 [oxidized NADPH---hemoprotein reductase] + 3 H2O (overall reaction)
- (1a) (-)-vetispiradiene + [reduced NADPH---hemoprotein reductase] + O2 = solavetivol + [oxidized NADPH---hemoprotein reductase] + H2O
- (1b) solavetivol + [reduced NADPH---hemoprotein reductase] + O2 = solavetivone + [oxidized NADPH---hemoprotein reductase] + 2 H2O

[Reactions in KEGG]
- Vetispiradiene + 2 [Reduced NADPH---hemoprotein reductase] + 2 Oxygen <=> Solavetivone + 2 [Oxidized NADPH---hemoprotein reductase] + 3 H2O (R10073)
- Vetispiradiene + [Reduced NADPH---hemoprotein reductase] + Oxygen <=> Solavetivol + [Oxidized NADPH---hemoprotein reductase] + H2O (R09576)
- Solavetivol + [Reduced NADPH---hemoprotein reductase] + Oxygen <=> Solavetivone + [Oxidized NADPH---hemoprotein reductase] + 2 H2O (R09577)

[Substrates]
- (-)-vetispiradiene; [reduced NADPH---hemoprotein reductase]; O2; solavetivol

[Products]
- solavetivone; [oxidized NADPH---hemoprotein reductase]; H2O; solavetivol

[Pathways]
- Sesquiterpenoid and triterpenoid biosynthesis (map00909)
- Biosynthesis of secondary metabolites (map01110)

[Comment]
- A cytochrome P-450 (heme-thiolate) protein. The enzyme from the plant Hyoscymus muticus also hydroxylates valencene at C-2 to give the alpha-hydroxy compound, nootkatol, and this is converted into nootkatone. 5-Epiaristolochene and epieremophilene are hydroxylated at C-2 to give a 2beta-hydroxy derivatives that are not oxidized further.

[Orthologs]
- premnaspirodiene oxygenase (CYP71D55, K15472)

[History]
- EC 1.14.14.151 created 2011 as EC 1.14.13.121, transferred 2018 to EC 1.14.14.151

[References]
- Takahashi S et al. Functional characterization of premnaspirodiene oxygenase, a cytochrome P450 catalyzing regio- and stereo-specific hydroxylations of diverse sesquiterpene substrates. J Biol Chem 282:31744-54 (2007) PMID:17715131
